Operon: insE4F4EF4
Species: Escherichia coli K-12 MG1655
Database: RegulonDB 14.5
Location: 1094275-1095437, reverse strand
Promoter sequences: the transcription start is the capital letter

Genes in order:
1. insE4 (b1027): IS3 element protein InsE
2. insEF4 (None): IS3 element transposase
3. insF4 (b1026): IS3 element protein InsF

Transcription units:
- insE4, insF4, insEF4. Weak evidence.
